Candidate Homo sapiens genes, from OCR of the figure and alias matching: GRB2, ILK, PTEN, GAB1, GAB2, PDK1, CDC37, BAD, RHEB, MTOR, EIF4E

Caption: Signaling cascade of PI3K/AKT pathway. Green nodes represent over-expression in MDAH-2774 and red nodes represent over-expression in TOV-112D. Plain nodes are imported from IPKB. This figure has been manually modified from integrative analysis by adding some proteins which were identified from only one cell line but did not meet the threshold of integrative analysis.
Paper: Comparative Proteomic Study of Two Closely Related Ovarian Endometrioid Adenocarcinoma Cell Lines Using cIEF Fractionation and Pathway Analysis. Lan Dai, et al. Electrophoresis. ;30(7):1119-1131. PMC2674123, F10
Pathway figure: Signaling cascade of PI3K/AKT pathway
